Left side:
- a beta-D-galactosyl-(1->3)-N-acetyl-alpha-D-galactosaminyl derivative [β-D-galactosyl-(1→3)-N-acetyl-α-D-galactosaminide]: CHEBI:133470; formula C14H24NO11R, charge 0; SMILES *O[C@H]1O[C@H](CO)[C@H](O)[C@H](O[C@@H]2O[C@H](CO)[C@H](O)[C@H](O)[C@H]2O)[C@H]1NC(C)=O
- GDP-beta-L-fucose [GDP-β-L-fucose(2−)]: CHEBI:57273; formula C16H23N5O15P2, charge -2; SMILES C[C@@H]1O[C@H](OP(=O)([O-])OP(=O)([O-])OC[C@H]2O[C@@H](n3cnc4c(=O)[nH]c(N)nc43)[C@H](O)[C@@H]2O)[C@@H](O)[C@H](O)[C@@H]1O
Right side:
- an alpha-L-Fuc-(1->2)-beta-D-Gal-(1->3)-alpha-D-GalNAc derivative [α-L-Fuc-(1→2)-β-D-Gal-(1→3)-α-D-GalNAc]: CHEBI:233962; formula C20H34NO15R, charge 0; SMILES *O[C@H]1O[C@H](CO)[C@H](O)[C@H](O[C@@H]2O[C@H](CO)[C@H](O)[C@H](O)[C@H]2O[C@@H]2O[C@@H](C)[C@@H](O)[C@@H](O)[C@@H]2O)[C@H]1NC(C)=O
- GDP [GDP(3−)]: CHEBI:58189; formula C10H12N5O11P2, charge -3; SMILES Nc1nc2c(ncn2[C@@H]2O[C@H](COP(=O)([O-])OP(=O)([O-])[O-])[C@@H](O)[C@H]2O)c(=O)[nH]1
- H(+) [hydron]: CHEBI:15378; formula H, charge 1; SMILES [H+]
Reaction SMILES (left to right): *O[C@H]1O[C@H](CO)[C@H](O)[C@H](O[C@@H]2O[C@H](CO)[C@H](O)[C@H](O)[C@H]2O)[C@H]1NC(C)=O.C[C@@H]1O[C@H](OP(=O)([O-])OP(=O)([O-])OC[C@H]2O[C@@H](N3/C=N\C4=C3N=C(N)NC4=O)[C@H](O)[C@@H]2O)[C@@H](O)[C@H](O)[C@@H]1O>>*O[C@H]1O[C@H](CO)[C@H](O)[C@H](O[C@@H]2O[C@H](CO)[C@H](O)[C@H](O)[C@H]2O[C@@H]2O[C@@H](C)[C@@H](O)[C@@H](O)[C@@H]2O)[C@H]1NC(C)=O.NC1=NC2=C(N=CN2[C@@H]2O[C@H](COP(=O)([O-])OP(=O)([O-])[O-])[C@@H](O)[C@H]2O)C(=O)N1.[H+]
Status: approved, chemically balanced.

Literature: PMID:15713070, PMID:18842005

These participants make up RHEA:84531: a beta-D-galactosyl-(1->3)-N-acetyl-alpha-D-galactosaminyl derivative + GDP-beta-L-fucose = an alpha-L-Fuc-(1->2)-beta-D-Gal-(1->3)-alpha-D-GalNAc derivative + GDP + H(+)
Cross-references: MetaCyc RXN-18237
Comment: Citation (not indexed by PubMed): DOI: 10.1021/acscatal.6b02755 J Ye, X Liu, P Peng, W Yi, X Chen, F Wang, H Cao (2016) Diversity-oriented enzymatic modular assembly of ABO histo-blood group antigens. ACS Catalysis, 6, 12, 8140-8144
General form of 1 reaction(s):
- beta-D-Gal-(1->3)-alpha-D-GalNAc-(1->3)-alpha-D-GalNAc-di-trans,octa-cis-undecaprenyl diphosphate + GDP-beta-L-fucose = alpha-L-Fuc-(1->2)-beta-D-Gal-(1->3)-alpha-D-GalNAc-(1->3)-alpha-D-GalNAc-di-trans,octa-cis-undecaprenyl diphosphate + GDP + H(+) (RHEA:36771)
